SBML model, repository sybila/biodivine-boolean-models: Er stress (part 2 of 2)

Organism: Homo sapiens

- HSPA5_rna: level 1 if path_1_sa125 = 1 and sa275 = 1 and path_1_sa145 = 0; otherwise 0
   inputs: HSPA5_gene (activates), ACE2 (inhibits), S_default_compartment (sa275) (activates)
   PMID 22511781, PMID 31775868, PMID 16940539, PMID 31775868
   The protein levels of GRP78, eIF2alpha, ATF4, and CHOP were all significantly up-regulated in the skeletal muscle of the ACE2 KO mice (PMID:31775868).SARS-CoV S, E, M, and NSP6 proteins were expressed in 293FT cells. All four proteins have at least one transmembrane domain and are abundantly expressed in infected cells. It was observed that among the four, only S activated transcription from GRP94/78 promoters to approximately fivefold. A comparison with M, E, and NSP6 proteins indicates that SARS-CoV spike (S) protein sufficiently induces transcriptional activation of several UPR effectors, i
- UPR_phenotype: level 1 if path_0_sa626 = 1 or path_0_csa6 = 1 or path_0_sa336 = 1 or path_0_sa64 = 1 or path_0_csa21 = 1; otherwise 0
   inputs: XBP1_Cytoplasm (path_0_sa626) (activates), TRAF2:ERN1_complex (activates), accumulation_space_of_space_misfolded_space_protein_space_in_space_ER_phenotype (activates), ATF6_Golgi (path_0_sa64) (activates), EIF2AK3:EIF2AK3_complex (activates)
   PMID 23850759, PMID 26587781, PMID 23430059, PMID 23850759, PMID 23850759, PMID 23850759
- Ca2+space_mitochondrial_space_concentration_phenotype: level 1 if path_1_sa158 = 1 or path_1_sa147 = 1 or path_1_sa146 = 1; otherwise 0
   inputs: FIS1 (activates), VAPB (activates), RMDN3 (activates)
   PMID 21183955, PMID 9606, PMID 28132811, PMID 28132811
   Fis1 expression leads to increased mitochondrial calcium accumulation and to outer mitochondrial membrane depolarization (PMID:21183955). Transfection of VAPB or PTPIP51 both induced significant increases in mitochondrial and corresponding decreases in cytosolic Ca2+ levels in these experiments. These results complement previous studies that show that siRNA knockdown of VAPB or PTPIP51 reduce mitochondrial and increase cytosolic Ca2+ levels following IP3-receptor-mediated Ca2+ release (PMID:28132811) Transfection of VAPB or PTPIP51 both induced significant increases in mitochondrial and corres
- mitochondrial_space_fission_phenotype: level 1 if path_1_sa3 = 0; otherwise 0
   inputs: PACS2_Endoplasmic_Reticulum (inhibits)
   PMID 15692567
   PACS-2 controls the apposition of mitochondria with the ER, as depletion of PACS-2 causes BAP31-dependent mitochondria fragmentation and uncoupling from the ER. PACS-2 depletion induced mitochondria fragmentation by promoting mitochondria fission rather than by inhibiting fusion (PMID:15692567).
- TRAF2_Cytoplasm (path_0_sa118): level 1 if path_0_sa119 = 1 and path_0_csa6 = 1; otherwise 0
   inputs: TRAF2_Cytoplasm (path_0_sa119) (activates), TRAF2:ERN1_complex (activates)
   PMID 23850759
- ER_space_Stress_phenotype: level 1 if path_0_sa336 = 1; otherwise 0
   inputs: accumulation_space_of_space_misfolded_space_protein_space_in_space_ER_phenotype (activates)
   PMID 23850759
- ATF6_Endoplasmic_Reticulum: level 1 if path_0_csa1 = 1 and path_0_sa618 = 1; otherwise 0
   inputs: ATF6:HSPA5_complex (activates), Unfolded_space_protein_Endoplasmic_Reticulum (path_0_sa618) (activates)
   PMID 23850759, PMID 17090218
- DDIT3_rna: level 1 if (path_0_sa65 = 1 or path_0_sa26 = 1) and path_0_sa70 = 1 and path_0_sa104 = 1 and path_0_sa633 = 1; otherwise 0
   inputs: DDIT3_gene (activates), ATF6_Nucleus (activates), ATF4 (activates), Persistant_space_ER_space_Stress_phenotype_Cytoplasm (activates), XBP1_Cytoplasm (path_0_sa26) (activates)
   PMID 22802018, PMID 17991856, PMID 26587781
- ATF4_rna: level 1 if path_0_sa105 = 1 and path_0_csa33 = 1; otherwise 0
   inputs: ATF4_gene (activates), EIF2-P:GDP_complex (activates)
   PMID 23850759, PMID 15277680
- BCL2L11_Cytoplasm: level 1 if path_0_sa434 = 1 and path_0_sa603 = 1; otherwise 0
   inputs: BCL2L11_phosphorylated (activates), PPP2CA (activates)
   PMID 23850759, PMID 23430059
- TRIB3_rna: level 1 if path_0_sa484 = 1 and path_0_sa69 = 1; otherwise 0
   inputs: TRIB3_gene (activates), DDIT3_Cytoplasm (path_0_sa69) (activates)
   PMID 23430059, PMID 18940792
- Ca2+_ion_mitochondrion_outer_space_membrane (path_1_sa55): level 1 if (path_1_csa2 = 1 or path_1_csa2 = 1 or path_1_csa14 = 1) and path_1_sa54 = 1; otherwise 0
   inputs: Ca2+_ion_Endoplasmic_Reticulum (path_1_sa54) (activates), ITPR3:HSPA9:VDAC1_complex (activates), SIGMAR1:ITPR3_complex (activates)
   PMID 30590907, PMID 30590033
   GRP75 (=HSPA9) localizes in mitochondria-associated membranes (MAMs) and acts as a bridging molecule between the two organelles by assembling the IP3R-GRP75-VDAC complex, which is involved in the transport of Ca2+ from the endoplasmic reticulum (ER) to mitochondria (PMID:30590033).
- EIF2S1: level 1 if (path_0_sa107 = 1 or path_0_sa290 = 1) and path_0_sa87 = 1; otherwise 0
   inputs: EIF2S1_phosphorylated (activates), PPP1R15A (activates), EIF2AK1 (activates)
   PMID 23850759, PMID 12667446, PMID 12601012
- cleaved~CASP9: level 1 if path_0_sa598 = 1 and path_0_sa595 = 1; otherwise 0
   inputs: CASP9 (activates), cleaved~CASP4 (activates)
   PMID 18955970, PMID 19931333, PMID 24373849
- ERO1A_Endoplasmic_Reticulum (path_0_sa212): level 1 if path_0_sa121 = 1; otherwise 0
   inputs: ERO1A_Cytoplasm (activates)
   PMID 23850759
- autophagy_phenotype: level 1 if path_1_sa146 = 0 or path_1_sa147 = 0 or path_1_sa88 = 0 or path_1_sa97 = 0; otherwise 0
   inputs: RMDN3 (inhibits), VAPB (inhibits), ITPR3 (inhibits), mitochondrion-endoplasmic_space_reticulum_space_membrane_space_tethering_space__phenotype (inhibits)
   PMID 28132811, PMID 28132811, PMID 28132811, PMID 28132811
   VAPB or PTPIP51 (= RMDN3) overexpression inhibits basal autophagy and autophagic flux (PMID: 28132811). VAPB or PTPIP51 (= RMDN3) overexpression inhibits basal autophagy and autophagic flux (PMID: 28132811). Disruption of Ca2+ transfer from MAM-located IP3 receptors to mitochondria stimulates autophagy (PMID: 28132811). Loosening ER-mitochondria contacts via loss of VAPB or PTPIP51 induces whereas tightening contacts by overexpression of VAPB or PTPIP51 impairs basal autophagy (PMID:28132811).
- PPP1R15A: level 1 if path_0_sa108 = 1; otherwise 0
   inputs: PPP1R15A_rna (activates)
   PMID 23850759
- mitochondria_space_fragmentation_phenotype: level 1 if path_1_sa169 = 1; otherwise 0
   inputs: mitochondrial_space_fission_phenotype (activates)
   PMID 15692567
   PACS-2 controls the apposition of mitochondria with the ER, as depletion of PACS-2 causes BAP31-dependent mitochondria fragmentation and uncoupling from the ER. PACS-2 depletion induced mitochondria fragmentation by promoting mitochondria fission rather than by inhibiting fusion (PMID:15692567).
- mitochondrial_space_outer_space_membrane_space_depolarization_phenotype: level 1 if path_1_sa158 = 1; otherwise 0
   inputs: FIS1 (activates)
   PMID 21183955
   Fis1 expression leads to increased mitochondrial calcium accumulation and to outer mitochondrial membrane depolarization (PMID:21183955).
- SIGMAR1_MAM (mito-associated ER membrane): level 1 if (path_1_sa69 = 1 or path_1_sa60 = 1) and path_1_csa13 = 1; otherwise 0
   inputs: SIGMAR1:HSPA5_complex (activates), ER_space_stress_phenotype (activates), Ca2+space_ER_space_depletion_phenotype (activates)
   PMID 30590907, PMID 25704011, PMID 17981125
   Under continuous ER Ca2+ depletion, Sig-1R was triggered to dissociate from BiP to bind IP3R3 (=ITPR3) and redistribute from MAM to the entire ER network (PMID:17981125). When ER is under stress or when ER Ca2+ is depleted, SigR1 switches its interacting partner from BiP (=HSPA5=GRP78) to IP3R (=ITPR3). This process protects IP3R from degradation, resulting in restoration of Ca2+ transfer from the ER to mitochondria.(PMID:30590907)
- XBP1_rna: level 1 if (path_0_sa65 = 1 or path_0_csa6 = 1 or path_0_csa51 = 1 or path_0_csa50 = 1) and path_0_sa28 = 1; otherwise 0
   inputs: XBP1_gene (activates), ATF6_Nucleus (activates), TRAF2:ERN1_complex (activates), ERN1:BBC3_complex (activates), ERN1:BCL2L11_complex (activates)
   PMID 26587781, PMID 23430059
- accumulation_space_of_space_misfolded_space_protein_space_in_space_ER_phenotype: level 1 if path_0_sa5 = 1 or path_0_sa37 = 1; otherwise 0
   inputs: Unfolded_space_protein_Endoplasmic_Reticulum (path_0_sa5) (activates), ERAD_phenotype (activates)
   PMID 23850759, PMID 23850759
- BCL2_rna: level 1 if path_0_sa55 = 1 and path_0_sa46 = 0; otherwise 0
   inputs: BCL2_gene (activates), DDIT3_phosphorylated_Cytoplasm (path_0_sa46) (inhibits)
   PMID 30662442, PMID 23850759
- hyperoxidation_phenotype: level 1 if path_0_sa212 = 1; otherwise 0
   inputs: ERO1A_Endoplasmic_Reticulum (path_0_sa212) (activates)
   PMID 25387528, PMID 23027870
- protein_space_ubiquitination_space_and_space_destruction_phenotype: level 1 if path_0_sa15 = 1; otherwise 0
   inputs: retrograde_space_transport_space_from_space_ER_space_to_space_cytosol_phenotype (activates)
   PMID 23850759
- MAPK14_phosphorylated_Cytoplasm (path_0_sa43): level 1 if path_0_sa42 = 1 and path_0_sa39 = 1; otherwise 0
   inputs: MAPK14 (activates), MAP3K5_phosphorylated (activates)
   PMID 23850759, PMID 12215209
- ERO1A_Cytoplasm: level 1 if path_0_sa123 = 1; otherwise 0
   inputs: ERO1A_rna (activates)
   PMID 23850759
- Cell_space_survival_phenotype: level 1 if path_0_sa44 = 1; otherwise 0
   inputs: Apoptosis_phenotype_Cytoplasm (activates)
   PMID 23850759
- unfolded_space_protein_space_response_space_(UPR)_phenotype: level 1 if path_1_sa69 = 1 or path_1_sa98 = 1 or path_1_sa166 = 1; otherwise 0
   inputs: ER_space_stress_phenotype (activates), MFN2_Endoplasmic_Reticulum (activates), p20 (activates)
   PMID 22511781, PMID 22511781, PMID 15692567
   ER stress activates complex cytoplasmic and nuclear signaling pathways, collectively called the unfolded protein response (UPR). Initially, the UPR seeks to reestablish ER homoeostasis via translational attenuation to decrease ER load, transcriptional activation of chaperone genes to increase the folding capacity of the ER, and activation of the ER-associated degradation machinery to clear misfolded proteins. If ER stress is unresolved, apoptosis is triggered (PMID: 22511781). Mfn2 is a regulator of the ER stress response. It is shown that it is selectively up-regulated in response to ER stres
- EIF2AK2_Cytoplasm (path_0_sa210): level 1 if path_0_sa287 = 1 and path_0_sa288 = 1 and path_0_sa624 = 0; otherwise 0
   inputs: EIF2AK2_Cytoplasm (path_0_sa287) (activates), presence_space_of_space_dsRNA_phenotype (activates), DNAJC3_Cytoplasm (path_0_sa624) (inhibits)
   PMID 23850759, PMID 26587781, PMID 12601012
- Ca2+_ion_mitochondrion_inner_space_membrane: level 1 if path_1_sa63 = 1 and path_1_csa6 = 1; otherwise 0
   inputs: Ca2+_ion_mitochondrion_outer_space_membrane (path_1_sa63) (activates), Mitochondrial_space_calcium_space_uniporter_space_complex_complex (activates)
   PMID 24231807
   The mitochondrial calcium uniporter is a highly selective channel that moves calcium ions across mitochondrial inner membrane (PMID:24231807).
- BAX_phosphorylated: level 1 if (path_0_sa41 = 1 or path_0_sa43 = 1) and path_0_sa126 = 1; otherwise 0
   inputs: BAX_Cytoplasm (activates), MAPK8_phosphorylated (activates), MAPK14_phosphorylated_Cytoplasm (path_0_sa43) (activates)
   PMID 18191217, PMID 23430059, PMID 29450140
- retrograde_space_transport_space_from_space_ER_space_to_space_cytosol_phenotype: level 1 if path_0_sa3 = 1 or path_0_csa21 = 1; otherwise 0
   inputs: ATF6_Endoplasmic_Reticulum (activates), EIF2AK3:EIF2AK3_complex (activates)
   PMID 17991856, PMID 26587781, PMID 18360008, PMID 30773986, PMID 23850759, PMID 12847084
- MAPK8_phosphorylated: level 1 if (path_0_sa145 = 1 or path_0_sa39 = 1) and path_0_sa40 = 1; otherwise 0
   inputs: MAPK8 (activates), MAP3K4_phosphorylated (activates), MAP3K5_phosphorylated (activates)
   PMID 23850759, PMID 26587781, PMID 18191217
- Translation_space_initiation_phenotype: level 1 if path_0_csa8 = 1; otherwise 0
   inputs: Ternary_space_Complex_complex (activates)
   PMID 23850759
- BID_phosphorylated: level 1 if path_0_sa435 = 1 and path_0_sa41 = 1; otherwise 0
   inputs: BID (activates), MAPK8_phosphorylated (activates)
   PMID 23430059, PMID 11583631
- ATF6_Golgi (path_0_sa64): level 1 if path_0_sa62 = 1 and path_0_sa61 = 1; otherwise 0
   inputs: ATF6_Golgi (path_0_sa62) (activates), MBTPS2 (activates)
   PMID 23850759, PMID 17991856, PMID 26587781, PMID 18360008
- TRIB3_Cytoplasm (path_0_sa486): level 1 if path_0_sa485 = 1; otherwise 0
   inputs: TRIB3_rna (activates)
   PMID 23430059
- CDK5_Cytoplasm (path_0_sa146): level 1 if path_0_sa147 = 1 and path_0_sa58 = 1; otherwise 0
   inputs: CDK5_Cytoplasm (path_0_sa147) (activates), ER_space_Stress_phenotype (activates)
   PMID 23850759
- DNAJC3_Cytoplasm (path_0_sa515): level 1 if path_0_sa517 = 1; otherwise 0
   inputs: DNAJC3_rna (activates)
   PMID 12601012, PMID 18360008
- cleaved~CASP4: level 1 if path_0_sa594 = 1 and path_0_csa56 = 1; otherwise 0
   inputs: CASP4 (activates), CAPN1:Ca2+_complex (activates)
   PMID 18955970, PMID 19931333, PMID 24373849
- ER_space_stress_phenotype: level 1 if path_1_sa98 = 1 or path_1_sa145 = 0 or path_1_sa86 = 0; otherwise 0
   inputs: MFN2_Endoplasmic_Reticulum (activates), ACE2 (inhibits), SIGMAR1_MAM (mito-associated ER membrane) (inhibits)
   PMID 22511781, PMID 31775868, PMID 30604460, PMID 17981125
   Mfn2 is a regulator of the ER stress response. It is shown that it is selectively up-regulated in response to ER stress, whereas other mitochondrial shaping proteins are not. Furthermore, it is shown that Mfn2 is essential for an appropriate elaboration of the UPR and ER homeostasis (PMID:22511781). Activation of ACE2 can ameliorate ER stress and mitochondrial function, which slightly accompanied by reduced TG content and down-regulated the expression of skeletal muscle lipogenic proteins in the db/db mice (PMID:31775868). Activation of ACE2 can ameliorate ER stress, accompanied by decreased T
- HYOU1: level 1 if path_0_sa604 = 1; otherwise 0
   inputs: HYOU1_rna (activates)
   PMID 18360008
- cleaved~CASP3: level 1 if path_0_sa596 = 1 and path_0_sa595 = 1; otherwise 0
   inputs: CASP3 (activates), cleaved~CASP4 (activates)
   PMID 18955970, PMID 19931333, PMID 24373849
- EIF2S1_phosphorylated: level 1 if (path_0_csa21 = 1 or path_0_csa35 = 1 or path_0_sa210 = 1) and path_0_sa90 = 1 and path_0_sa515 = 0; otherwise 0
   inputs: EIF2S1 (activates), EIF2AK3:EIF2AK3_complex (activates), GCN2:ATP_complex (activates), EIF2AK2_Cytoplasm (path_0_sa210) (activates), DNAJC3_Cytoplasm (path_0_sa515) (inhibits)
   PMID 23850759, PMID 26587781, PMID 12667446, PMID 12601012, PMID 18360008
- mitochondrion-endoplasmic_space_reticulum_space_membrane_space_tethering_space__phenotype: level 1 if path_1_csa5 = 1 or path_1_csa17 = 1 or path_1_csa1 = 1 or path_1_csa4 = 1 or path_1_sa3 = 1; otherwise 0
   inputs: VAPB:RMDN3_complex (activates), MFN2:MFN2_complex (activates), FIS1:BCAP31_complex (activates), MFN1:MFN2_complex (activates), PACS2_Endoplasmic_Reticulum (activates)
   PMID 28132811, PMID 30590907, PMID 19052620, PMID 30590907, PMID 29491369, PMID 30590907
   MFN2 regulates shape of the ER and tethers it to mitochondria, by engaging in homo- and hetero-complexes comprising MFN2 at the ER and MFN2 or MFN1 on mitochondria (PMID:19052620). The ER-resident protein BAP31 (B-cell receptor-associated protein 31), the mitochondrial fission protein FIS1 (fission 1 homolog) and the phosphofurin acidic cluster sorting protein-2 (PACS-2) are MAM connectors involved in the induction of apoptosis (PMID:29491369). MFN2 regulates shape of the ER and tethers it to mitochondria, by engaging in homo- and hetero-complexes comprising MFN2 at the ER and MFN2 or MFN1 on
- AP-1_phosphorylated_phosphorylated: level 1 if (path_0_sa41 = 1 or path_0_sa629 = 1) and path_0_sa260 = 1; otherwise 0
   inputs: AP-1 (activates), MAPK8_phosphorylated (activates), DDIT3_Cytoplasm (path_0_sa629) (activates)
   PMID 23850759, PMID 26587781
- GDP_simple_molecule_Cytoplasm (path_0_sa100): level 1 if path_0_csa7 = 1 and path_0_sa102 = 1 and path_0_csa34 = 1; otherwise 0
   inputs: EIF2:GDP:Met-tRNA_complex (activates), GTP_simple_molecule_Cytoplasm (path_0_sa102) (activates), EIF2B_complex (activates)
   PMID 23850759
- Ca2+_ion_Cytoplasm: level 1 if (path_0_sa487 = 1 or path_0_sa494 = 1 or path_0_sa583 = 1) and path_0_sa163 = 1; otherwise 0
   inputs: Ca2+_ion_Endoplasmic_Reticulum (path_0_sa163) (activates), TMBIM6 (activates), RYR1 (activates), ITPR_Endoplasmic_Reticulum (path_0_sa583) (activates)
   PMID 23850759
- p20: level 1 if path_1_sa156 = 1 and path_1_sa110 = 1 and path_1_sa3 = 0; otherwise 0
   inputs: BCAP31 (activates), PACS2_Endoplasmic_Reticulum (inhibits), Apoptosis_phenotype_Endoplasmic_Reticulum (activates)
   PMID 15692567
   Depletion of PACS-2 induced cleavage of BAP31 to p20, similar to the process observed during apoptosis (PMDI:15692567).
- ATF4: level 1 if path_0_sa106 = 1; otherwise 0
   inputs: ATF4_rna (activates)
   PMID 23850759
- MAP3K5_phosphorylated: level 1 if (path_0_sa118 = 1 or path_0_csa6 = 1) and path_0_sa38 = 1; otherwise 0
   inputs: MAP3K5 (activates), TRAF2_Cytoplasm (path_0_sa118) (activates), TRAF2:ERN1_complex (activates)
   PMID 23850759
- Apoptosis_phenotype_Endoplasmic_Reticulum: level 1 if path_1_sa98 = 1 or path_1_sa69 = 1 or path_1_sa86 = 0; otherwise 0
   inputs: MFN2_Endoplasmic_Reticulum (activates), ER_space_stress_phenotype (activates), SIGMAR1_MAM (mito-associated ER membrane) (inhibits)
   PMID 19052620, PMID 22511781, PMID 17981125
   Overexpression of MFN2 induces apoptosis, perhaps by excessive ER–mitochondria tethering and Ca2+ transfer (PMID:19052620). Genetic ablation of Mfn2 in mouse embryonic fibroblasts amplified ER stress and exacerbated ER stress-induced apoptosis. If ER stress is unresolved, apoptosis is triggered (PMID:22511781). Increasing Sig-1Rs in cells counteracts ER stress response, whereas decreasing them enhances apoptosis (PMID:17981125).
- DNAJC3_rna: level 1 if path_0_sa516 = 1 and path_0_sa65 = 1; otherwise 0
   inputs: DNAJC3_gene (activates), ATF6_Nucleus (activates)
   PMID 12601012, PMID 18360008
- ATF6_Golgi (path_0_sa62): level 1 if path_0_sa57 = 1 and path_0_sa60 = 1; otherwise 0
   inputs: ATF6_Golgi (path_0_sa57) (activates), MBTPS1 (activates)
   PMID 23850759, PMID 17991856, PMID 26587781, PMID 18360008
- MFN2_Endoplasmic_Reticulum: level 1 if path_1_sa148 = 1 and path_1_sa69 = 1; otherwise 0
   inputs: MFN2_rna (activates), ER_space_stress_phenotype (activates)
   PMID 22511781
   Time course studies analyzing the expression of Mfn2 and known ER stress proteins were performed in MEFs (mouse embryonic fibroblasts) treated with TG (thapsigargin). Mfn2 up-regulation occurred in the late phase of ER stress (8 h) and was accompanied by increases in CHOP (=DDIT3), Grp94 (=HSP90B1), Grp78 (=HSPA5), GADD34 (=PPP1R15A), and p58IPK (=DNAJC3) expression. (PMID:22511781). Induction of ER stress with either thapsigargin or tunicamycin in mouse embryonic fibroblasts leads to up-regulation of Mfn2 mRNA and protein levels with no change in the expression of the mitochondrial shaping fa
- ADAM17_Cytoplasm: level 1 if path_1_csa18 = 1; otherwise 0
   inputs: PACS2-ADAM17_space_interaction_complex (activates)
   PMID 26108729
   The sorting protein PACS-2 was identified as a regulator of ADAM17 trafficking and ErbB signalling. PACS-2 regulates cell-surface availability of mature ADAM17. It was found that PACS-2 interacted with mature ADAM17, and that PACS-2/ADAM17 co-localization overlapped substantially with transferrin-positive early endosomes. PACS-2 knockdown decreases the recycling and stability of internalized ADAM17. Hence, PACS-2 sustains ADAM17 cell-surface activity by diverting ADAM17 away from degradative pathways (PMID:26108729). The metalloproteinase ADAM17 is responsible for mediating ACE2 shedding from
- ERAD_phenotype: level 1 if path_0_sa627 = 1; otherwise 0
   inputs: XBP1_Cytoplasm (path_0_sa627) (activates)
   PMID 26137585, PMID 23850759, PMID 26587781
- MFN2_rna: level 1 if path_1_sa122 = 1; otherwise 0
   inputs: MFN2_gene (activates)
   PMID 22511781
- Apoptosis_phenotype_Cytoplasm: level 1 if path_0_sa599 = 1 or path_0_sa597 = 1 or path_0_csa26 = 1 or sa257 = 1 or path_0_sa135 = 1 or path_0_sa630 = 1 or path_0_sa434 = 1 or path_0_sa127 = 1 or path_0_sa43 = 1 or path_0_sa436 = 1; otherwise 0
   inputs: cleaved~CASP9 (activates), cleaved~CASP3 (activates), CASP8:FADD:MAP1LC3A:SQSTM1:ATG5_complex (activates), TRIB3_Cytoplasm (sa257) (activates), Cell_space_survival_phenotype (activates), DDIT3_phosphorylated_Cytoplasm (path_0_sa630) (activates), BCL2L11_phosphorylated (activates), BAX_phosphorylated (activates), MAPK14_phosphorylated_Cytoplasm (path_0_sa43) (activates), BID_phosphorylated (activates)
   PMID 23850759, PMID 23850759, PMID 26587781, PMID 23430059, PMID 23850759, PMID 30662442
- mitochondrial_space_calcium_space_ion_space_transmembrane_space_transport_phenotype: level 1 if path_1_csa6 = 1; otherwise 0
   inputs: Mitochondrial_space_calcium_space_uniporter_space_complex_complex (activates)
   PMID 24231807
   The mitochondrial calcium uniporter is a highly selective channel that moves calcium ions across mitochondrial inner membrane (PMID:24231807).
- ACE2,_space_soluble: level 1 if path_1_sa145 = 1 and path_1_sa171 = 1; otherwise 0
   inputs: ACE2 (activates), ADAM17_Cytoplasm (activates)
   PMID 19411314, PMID 32264791, PMID 15983030
   ADAM17 is responsible for constitutive ACE2 shedding in primary human airway epithelial cells (PMID:19411314). The metalloproteinase ADAM17 is responsible for mediating ACE2 shedding from the cell membrane-bound domain, which can be promoted by Ang II, and release of ACE2 as a soluble form in plasma impairing brain ACE2 compensatory activity and thus contributing to the development of neurogenic hypertension. ADAM17 (a disintegrin and metalloproteinase 17)-mediated proteolytic cleavage of ACE2 is upregulated by endocytosed SARS-CoV-2 spike proteins (PMID:32264791).
- Persistant_space_ER_space_Stress_phenotype_Endoplasmic_Reticulum: level 1 if path_0_sa58 = 1; otherwise 0
   inputs: ER_space_Stress_phenotype (activates)
   PMID 17991856
- DDIT3_Cytoplasm (path_0_sa69): level 1 if path_0_sa71 = 1; otherwise 0
   inputs: DDIT3_rna (activates)
   PMID 26137585, PMID 23850759, PMID 17991856
- high_space_Ca2+space_cytosolic_space_concentration_phenotype: level 1 if path_0_sa132 = 1 or path_0_sa164 = 1; otherwise 0
   inputs: release_space_of_space_ER_space_Ca2+_phenotype (activates), Ca2+_ion_Cytoplasm (activates)
   PMID 23850759, PMID 18955970
- XBP1_Cytoplasm (path_0_sa26): level 1 if path_0_sa206 = 1; otherwise 0
   inputs: XBP1_rna (activates)
   PMID 23850759, PMID 26587781, PMID 23430059
- ATF6_Nucleus: level 1 if path_0_sa64 = 1; otherwise 0
   inputs: ATF6_Golgi (path_0_sa64) (activates)
   PMID 23850759, PMID 17991856, PMID 26587781, PMID 18360008
- endoplasmic_space_reticulum_space_calcium_space_ion_space_homeostasis_phenotype: level 1 if path_1_sa98 = 1 or path_1_sa87 = 1; otherwise 0
   inputs: MFN2_Endoplasmic_Reticulum (activates), HSPA5_Endoplasmic_Reticulum (path_1_sa87) (activates)
   PMID 22511781, PMID 9388233
   Mfn2 is a regulator of the ER stress response. It is shown that it is selectively up-regulated in response to ER stress, whereas other mitochondrial shaping proteins are not. Furthermore, it is shown that Mfn2 is essential for an appropriate elaboration of the UPR and ER homeostasis (PMID:22511781). BiP (=HSPA5=GRP78) has a dual function, in addition to its chaperone role it is a bona fide ER lumenal Ca2+ storage protein contributing, under resting cell conditions, to around 25% of the store, with a stoichiometry of 1-2 moles of calcium/mole of BiP. Thus, playing an important role in the contr
- MAP3K4_phosphorylated: level 1 if path_0_sa144 = 1 and path_0_sa146 = 1; otherwise 0
   inputs: MAP3K4 (activates), CDK5_Cytoplasm (path_0_sa146) (activates)
   PMID 23850759
- Ca2+space_cytosolic_space_concentration_phenotype: level 1 if path_1_sa147 = 0 or path_1_sa146 = 0; otherwise 0
   inputs: VAPB (inhibits), RMDN3 (inhibits)
   PMID 28132811, PMID 28132811
   Transfection of VAPB or PTPIP51 both induced significant increases in mitochondrial and corresponding decreases in cytosolic Ca2+ levels in these experiments. These results complement previous studies that show that siRNA knockdown of VAPB or PTPIP51 reduce mitochondrial and increase cytosolic Ca2+ levels following IP3-receptor-mediated Ca2+ release (PMID:28132811) Transfection of VAPB or PTPIP51 both induced significant increases in mitochondrial and corresponding decreases in cytosolic Ca2+ levels in these experiments. These results complement previous studies that show that siRNA knockdown
- HYOU1_rna: level 1 if path_0_sa605 = 1 and path_0_sa65 = 1; otherwise 0
   inputs: HYOU1_gene (activates), ATF6_Nucleus (activates)
   PMID 18360008
- BCL2L11_phosphorylated: level 1 if path_0_sa433 = 1 and path_0_sa41 = 1; otherwise 0
   inputs: BCL2L11_Cytoplasm (activates), MAPK8_phosphorylated (activates)
   PMID 23850759
- ERO1A_rna: level 1 if (path_0_sa69 = 1 or path_0_sa65 = 1) and path_0_sa122 = 1; otherwise 0
   inputs: ERO1A_gene (activates), DDIT3_Cytoplasm (path_0_sa69) (activates), ATF6_Nucleus (activates)
   PMID 23850759, PMID 25387528
- ACE2,_space_membrane-bound: level 1 if path_1_sa145 = 1 and path_1_sa171 = 1; otherwise 0
   inputs: ACE2 (activates), ADAM17_Cytoplasm (activates)
   PMID 19411314, PMID 32264791, PMID 15983030
   ADAM17 is responsible for constitutive ACE2 shedding in primary human airway epithelial cells (PMID:19411314). The metalloproteinase ADAM17 is responsible for mediating ACE2 shedding from the cell membrane-bound domain, which can be promoted by Ang II, and release of ACE2 as a soluble form in plasma impairing brain ACE2 compensatory activity and thus contributing to the development of neurogenic hypertension. ADAM17 (a disintegrin and metalloproteinase 17)-mediated proteolytic cleavage of ACE2 is upregulated by endocytosed SARS-CoV-2 spike proteins (PMID:32264791).
- pulmonary fibrosis_phenotype: level 1 if path_1_sa145 = 0; otherwise 0
   inputs: ACE2 (inhibits)
   PMID 18441099
   Angiotensin converting enzyme-2 (ACE2) is protective but mRNA and activity are severely downregulated in both human and experimental lung fibrosis, suggesting that ACE-2 protects against lung fibrogenesis by limiting the local accumulation of the profibrotic peptide ANG II (PMID:18441099).
- viral entry into host cell_phenotype: level 1 if csa31 = 1 and sa279 = 1 or path_1_sa180 = 0 or csa30 = 1; otherwise 0
   inputs: ACE2-SARS-CoV interaction_complex (activates), SARS-CoV infection_phenotype (activates), ACE2,_space_soluble (inhibits), HSPA5-Spike interaction_complex (activates)
   PMID 19411314, PMID 19411314, PMID 29887526
   ACE2 is expressed predominantly at the apical surface of human airway epithelia, facilitating SARS-CoV entry. (PMID:19411314). Soluble ACE2 was enzymatically active and partially inhibited virus entry into target cells via sACE2 competition for S protein binding(PMID:19411314). Human bronchus epithelial cells, BEAS2B, were transfected with the MERS-CoV spike and the membrane proteins evaluated. In this study GRP78 was identified as an additional binding target of the MERS-CoV spike. Further analyses indicated that GRP78 could facilitate MERS-CoV entry into permissive cells by augmenting virus
- ACE2_rna: level 1 if sa271 = 0; otherwise 0
   inputs: viral entry into host cell_phenotype (inhibits)
   PMID 14647384, PMID 19411314
   ACE2 is a functional receptor for SARS-CoV. Consistent with the basal replication observed in both infection assays, minor expression of ACE2 on 293T cells was subsequently detected by an anti-ACE2 antibody (PMID:14647384). Additional data indicate that SARS-CoV S protein or SARS virus infection directly downregulates pulmonary ACE2 expression (PMID:19411314).
- viral RNA genome replication_phenotype: level 1 if path_1_sa145 = 1; otherwise 0
   inputs: ACE2 (activates)
   PMID 14647384
   ACE2-transfected 293T cells supported efficient replication of SARS-CoV (PMID:14647384).